ANGPTL4: pathway-derived functional interactions
Reactome functional interaction network. Organism: Homo sapiens.

- ANGPTL4 acts on [activation] FURIN, GPIHBP1, LPL, PCSK5, PCSK6.
- ANGPTL4 is acted on by [expression control] EP300.
- ANGPTL4 is functionally linked, without direction, to [same complex, shared input] CDH11, CTNNB1, CTNND1.
- ANGPTL4 is functionally linked, without direction, to [same reaction] ANGPTL3, ANGPTL8.